MNXR170344: reaction in the MetaNetX namespace

Reaction: N-terminal N,N-dimethyl-L-alanyl-L-prolyl-L-lysyl-[protein] (MNXM1090795) + S-adenosyl-L-methionine (MNXM1363767) = N-terminal N,N,N-trimethyl-L-alanyl-L-prolyl-L-lysyl-[protein] (MNXM1090796) + S-adenosyl-L-homocysteine (MNXM1102167)
Not balanced or not checked.

The same reaction in each source database:
- Rhea 54708: N-terminal N,N-dimethyl-L-alanyl-L-prolyl-L-lysyl-[protein] + S-adenosyl-L-methionine = N-terminal N,N,N-trimethyl-L-alanyl-L-prolyl-L-lysyl-[protein] + S-adenosyl-L-homocysteine + H(+)
